Reaction: Beta alanyl beta alanine (MNXM1092592) [side 1] + H(+) (MNXM1) [side 1] + ADP (MNXM40333) [side 1] + phosphate (MNXM9) [side 1] = Beta alanyl beta alanine (MNXM1092592) [side 2] + ATP (MNXM3) [side 1] + H2O (WATER) [side 1]
Mass and charge balanced. Transport between compartments.

The same reaction in each source database:
- BiGG: ADP C10H12N5O10P2 [cytosol] + H+ [cytosol] + Phosphate [cytosol] + Beta alanyl beta alanine [cytosol] = ATP C10H12N5O13P3 [cytosol] + H2O H2O [cytosol] + Beta alanyl beta alanine [periplasm]

Names: Beta alanyl beta alanine transport via ABC system periplasm

Source identifiers: BiGG BALABALAabcpp
MetaNetX MNXR154844
